Pathway figure: Ral inhibits ligand-independent Notch signaling in Drosophila
Paper: Ral inhibits ligand-independent Notch signaling in Drosophila. Bomsoo Cho, et al. Small GTPases. 2012 Jul 1;3(3):186-191. PMC3442807, F1
Candidate Drosophila melanogaster genes, from OCR of the figure and alias matching: rai, fz, neur, dsh

Caption: Figure 1. Model for Ral function in R3/R4 specification. At left are light microscope images of a single ommatidium. At right are diagrams of the signaling events that distinguish R3 and R4. The top box is wild type (Ral+). Photoreceptors in the wild-type adult Drosophila eye (top) are arranged in a trapezoid with R3 at the apex. The asymmetric arrangement of the originally equivalent R3/R4 pair is due to pre-R3 experiencing more Frizzled (Fz) activation than does pre-R4. This difference in Fz activity is amplified by subsequent Notch activation in pre-R4.- Fz activation results in increased transcription of Delta and neuralized (neur)- and also relocalization of a Fz/Dsh (Disheveled) complex that represses Notch receptor at the pre-R3 plasma membrane that faces pre-R4. Thus pre-R3 becomes the Delta signaling cell and Notch is activated in pre-R4. Ral defines a unique pathway for insuring that pre-R3 becomes the Delta signaling cell.Ral transcription also depends on Fz, and Ral activity prevents activation of Notch receptor that is not bound to ligand. Loss of Ral activity (bottom) results in symmetric R3/R4 pairs and ligand-independent Notch activation.
